# Alanyl-O-citryl-aminoehanol + 2-Oxoglutarate + ATP <=> Vibrioferrin + Diphosphate + AMP
KEGG reaction R13584

## Equation
Alanyl-O-citryl-aminoehanol + 2-Oxoglutarate + ATP <=> Vibrioferrin + Diphosphate + AMP
